Relations of Homo sapiens riboflavin(1-) in HumanCyc, through Pathway Commons
These relations were computed from reaction records, so a cited paper may support only one of the underlying steps.

riboflavin(1-) is used to produce 4a,5-dihydroriboflavin.